1I. Vitamin D receptor-like receptors
Organism: Homo sapiens
Source: scConnect, family

Members (3):
1. NR1I2, NR1I3, VDR